pathway: C5-Branched dibasic acid metabolism

ModelSEED model template for Gram-positive bacteria, version 7. Each reaction is followed by the functional roles that bring it into a model.

L-threo-3-Methylaspartate <=> L-Glutamate (rxn00195; conditional)
  requires: Methylaspartate mutase, E subunit (EC 5.4.99.1) AND Methylaspartate mutase, S subunit (EC 5.4.99.1)
2-Oxoglutarate + L-threo-3-Methylaspartate <=> L-Glutamate + Methyloxaloacetate (rxn02976; gapfilling)
CO2 + 2-Oxobutyrate <=> H+ + Methyloxaloacetate (rxn00736; conditional)
S-Citramalate <=> Pyruvate + Acetate (rxn00234; conditional)
Acetyl-CoA + H+ + S-Citramalate <=> Acetate + L-Citramalyl-CoA (rxn02257; conditional)
L-Citramalyl-CoA <=> H2O + Itaconyl-CoA (rxn01805; conditional)
ATP + CoA + H+ + Itaconate => ADP + Phosphate + Itaconyl-CoA (rxn01731; conditional)
H+ + Succinyl-CoA + Itaconate <=> Succinate + Itaconyl-CoA (rxn01734; conditional)
CoA + H+ + 2-Hydroxyglutarate <=> H2O + Glyoxalate + Propionyl-CoA (rxn00680; conditional)
H+ + cis-Aconitate => CO2 + Itaconate (rxn01605; conditional)
H+ + Succinyl-CoA + S-Citramalate <=> Succinate + L-Citramalyl-CoA (rxn02258; conditional)
S-Citramalate <=> H2O + Mesaconate (rxn02622; conditional)
H2O + Mesaconate <=> L-threo-3-Methylmalate (rxn02623; gapfilling)
CoA + 2 H+ + Mesaconate <=> H2O + Mesaconyl-CoA (rxn02624; gapfilling)
L-threo-3-Methylaspartate <=> NH3 + Mesaconate (rxn02625; conditional)
  requires: methylaspartate ammonia-lyase (EC 4.3.1.2) AND methylaspartate ammonia-lyase
H2O + Citraconate <=> D-threo-3-Methylmalate (rxn02750; gapfilling)
ATP + NH3 + 4-Methylene-L-glutamate => PPi + AMP + 2 H+ + 4-Methylene-L-glutamine (rxn01956; conditional)
H2O + 4-Methylene-L-glutamine <=> NH3 + 4-Methylene-L-glutamate (rxn01957; conditional)